zdhhc6, zinc finger, DHHC-type containing 6 (Danio rerio)
=========================================================

Lipid-related gene in the LIPID MAPS Proteome Database (LMP011557). Gene ID 324468. UniProt E7F6D7.

Synonyms: fc30b09; wu:fa04d12; wu:fc30b09
Catalytic Activity: Palmitoyl-CoA + [protein]-L-cysteine = [protein]-S-palmitoyl-L-cysteine + CoA.
Similarity: Belongs to the DHHC palmitoyltransferase family.
Similarity: Contains 1 DHHC-type zinc finger.
Similarity: Contains DHHC-type zinc finger.
GO function: protein-cysteine S-palmitoyltransferase activity (IEA); zinc ion binding (IEA)
GO component: integral component of membrane (IEA)
Domains: SH3_domain; Variant SH3 domain; Zinc finger, DHHC-type, palmitoyltransferase